EC 3.5.1.20: citrullinase (BRENDA)
Reaction: L-citrulline + H2O = L-ornithine + CO2 + NH3
Class: Hydrolases > Acting on carbon-nitrogen bonds, other than peptide bonds > In linear amides
Synonyms: citrulline hydrolase, L-citrulline N5-carbamoyldehydrolase, citrulline ureidase, CTU
BRENDA pathways: urea cycle

Camargo Plessmann, E.; Silva, S.; Roitmann, I.; De Souza, W.; Jankevicius, J.V.; Dollet, M. Enzymes of ornithine-arginine metabolism in trypanosomatids of the genus Phytomonas (1987), J. Protozool., 34, 439-441.
Organisms: Euphorbia sp., Manihot esculenta, Phytomonas davidi, Solanum lycopersicum
Protein: pinea, characias, hyssopifolia [Euphorbia sp.]; cassava [Manihot esculenta]; trypanosomatide, parasite in euphorbs and asclepiads and other plants [Phytomonas davidi]; tomato [Solanum lycopersicum]
Natural substrates and products: L-citrulline + H2O -> ? (first intermediate in urea cycle, involved in arginine biosynthesis) [Solanum lycopersicum, Manihot esculenta, Euphorbia sp., Phytomonas davidi]
Substrates and products: citrulline + H2O -> ornithine + CO2 + NH3 [Solanum lycopersicum, Manihot esculenta, Euphorbia sp., Phytomonas davidi]
Names used: citrulline hydrolase [Solanum lycopersicum, Manihot esculenta, Euphorbia sp., Phytomonas davidi]

Eichler, W. L-Citrulline (1985), Methods Enzym. Anal. , 3rd Ed. (Bergmeyer, H. U. , ed. ), 8, 412-418.
Organisms: Homo sapiens, Tetrahymena sp.
Protein: human [Homo sapiens]; protozoan; thermophila, pyryformis [Tetrahymena sp.]
Natural substrates and products: L-citrulline + H2O -> ? (enzyme is specific for citrulline, no hydrolysis of arginine, argininosuccinate, or other guanidino compounds) [Homo sapiens]; L-citrulline + H2O -> ? (first intermediate in urea cycle, involved in arginine biosynthesis) [Homo sapiens, Tetrahymena sp.]
Substrates and products: citrulline + H2O -> ornithine + CO2 + NH3 [Homo sapiens, Tetrahymena sp.]
Localisation: cytoplasm [Homo sapiens]
pH optimum: 7 [Homo sapiens]
Temperature optimum: 25-37 °C [Homo sapiens]
Application: medicine (clinical biochemistry, therapeutic measurement of citrulline) [Homo sapiens]
Names used: citrulline hydrolase [Tetrahymena sp.]

Park, B.S.; Hirotani, A.; Nakano, Y.; Kitaoka, S. Subcellular distribution and some properties of citrullinase in Euglena gracilis Z (1985), Agric. Biol. Chem., 49, 2205-2206.
Organisms: Euglena gracilis, Tetrahymena sp.
Protein: protozoan, strain Z [Euglena gracilis]; protozoan; thermophila, pyryformis [Tetrahymena sp.]
Natural substrates and products: L-citrulline + H2O -> ? (first intermediate in urea cycle, involved in arginine biosynthesis) [Tetrahymena sp.]
Substrates and products: citrulline + H2O -> ornithine + CO2 + NH3 [Euglena gracilis, Tetrahymena sp.]
Inhibitors (-): HgCl2 (1 mM, inhibition reversed by 2-mercaptoethanol) [Euglena gracilis]
KM: 1.06 mM for citrulline [Tetrahymena sp.]; 4.55 mM for citrulline [Euglena gracilis]
Specific activity: 0.0334 µmol/min/mg [Euglena gracilis]
Localisation: mitochondrion [Euglena gracilis]
Subunits: trimer (3 * 31000, 3 identical subunits, SDS-PAGE) [Euglena gracilis]
Molecular weight: 31000 Da (3 * 31000, 3 identical subunits, SDS-PAGE) [Euglena gracilis]; 94000 Da (gel filtration) [Euglena gracilis]
pH optimum: 6.8 [Tetrahymena sp.]; 7-7.2 [Euglena gracilis]
Temperature range: 40-60 °C (stable up to 40°C for 10 min, retains 87% activity after treatment at 50°C, activity completely lost at 60°C) [Euglena gracilis]
Thermal stability: 40-60 °C (stable up to 40°C for 10 min, retains 87% activity after treatment at 50°C, activity completely lost at 60°C) [Euglena gracilis]
Purification: 64fold [Euglena gracilis]

Park, B.S.; Hirotani, A.; Nakano, Y.; Kitaoka, S. The physiological role and catabolism of arginine in Euglena gracilis (1983), Agric. Biol. Chem., 47, 2561-2567.
Organisms: Euglena gracilis
Protein: protozoan, strain Z
Substrates and products: citrulline + H2O -> ornithine + CO2 + NH3
pH optimum: 7.5
Names used: L-citrulline N5-carbamoyldehydrolase

Hill, D.L.; Chambers, P. The biosynthesis of proline by Tetrahymena pyriformis (1967), Biochim. Biophys. Acta, 148, 435-447.
Organisms: Tetrahymena sp.
Protein: protozoan; thermophila, pyryformis
Substrates and products: citrulline + H2O -> ornithine + CO2 + NH3
Storage: -10°C stable for several days
Purification: 79fold
Names used: citrulline hydrolase

Eichler, W. Regulation of growth and polyamine biosynthesis of the ciliated protozoan Tetrahymena thermophila. Effects of L-arginine metabolites and polyamines (1990), Biol. Chem. Hoppe-Seyler, 371, 273-282.
Organisms: Tetrahymena sp.
Protein: protozoan; thermophila, pyryformis
Natural substrates and products: L-citrulline + H2O -> ?
Names used: citrulline hydrolase

Mahawar, M.; Kirimanjeswara, G.S.; Metzger, D.W.; Bakshi, C.S. Contribution of citrulline ureidase to Francisella tularensis strain Schu S4 pathogenesis (2009), J. Bacteriol., 191, 4798-4806.
Organisms: Francisella tularensis
Protein: strain Schu S4, gene ctu or FTT0435
Variants: generation of a nonpolar deletion DELTActu mutant. Deletion of the ctu gene results in loss of CTU activity, which is restored by transcomplementing the ctu gene. Loss of CTU does not affect acellular growth, but attenuates intramacrophage survival. Mice infected intranasally with the DELTActu mutant show significantly reduced bacterial burden in the lungs, liver, and spleen compared to wild-type Schu S4-infected mice.
Names used: citrulline ureidase; CTU

Zhu, T.; Fang, S.; Wang, W.; Wang, K.; Cui, Z.; Wang, C. The expression, purification and activity analysis of Francisella tularensis citrulline ureidase in Escherichia coli (2015), J. Appl. Biomed., 13, 189-194 .
Organisms: Francisella tularensis subsp. tularensis
Protein: ctu (Q5NHL7)
Natural substrates and products: L-citrulline + H2O -> L-ornithine + CO2 + NH3
Specific activity: 20-24 µmol/min/mg (30°C, pH 6.5)
Localisation: periplasm
Subunits: x * 37000, SDS-PAGE
Molecular weight: 37000 Da (SDS-PAGE)
Cloning: expression in Escherichia coli. The soluble and active recombinant enzyme is expressed in the periplasmic space with the vector pET-22b
Purification: recombinant His-tagged enzyme
Names used: citrulline ureidase; CTU

Timofeev, V.; Bakhteeva, I.; Pavlov, V.; Mokrievich, A. Citrulline ureidase gene diversity in the genus Francisella (2015), Mol. Gen. Mikrobiol. Virusol., 30, 173-180 .
Organisms: 
Organism: no activity in Francisella tularensis ssp. holarctica []

Sarva, S.T.; Waldo, R.H.; Belland, R.J.; Klose, K.E. Comparative Transcriptional Analyses of Francisella tularensis and Francisella novicida (2016), PLoS ONE, 11, e0158631 .
Organisms: Francisella tularensis subsp. novicida, Francisella tularensis subsp. novicida U112, Francisella tularensis subsp. tularensis
Protein: ctu (Q5NHL7) [Francisella tularensis subsp. tularensis]
Function: physiological function (citrulline ureidase is highly expressed in Francisella tularensis subsp. tularensis Schu S4 when compared to Francisella novicida U112, suggesting that it may contribute to the relative high virulence of Francisella tularensis subsp. tularensis Schu S4) [Francisella tularensis subsp. tularensis]
Names used: citrulline ureidase [Francisella tularensis subsp. novicida, Francisella tularensis subsp. tularensis]